Reaction: L-alanine (MNXM1105732) + N-Acetyl-D-muramoate (MNXM12354) = N-Acetylmuramoyl-Ala (MNXM163857) + H2O (WATER)
Not balanced or not checked.

The same reaction in each source database:
- ModelSEED: H2O + N-Acetylmuramoyl-Ala = L-Alanine + N-Acetyl-D-muramoate

Names: N-Acetylmuramoyl-Ala amidohydrolase; N-acetylmuramoyl-L-alanine amidase; N-acetylmuramoyl-L-alanineamidase; R04112
EC numbers: 3.5.1.28 (N-acetylmuramoyl-L-alanine amidase)
Source identifiers: ModelSEED rxn02875
MetaNetX MNXR134413
